Text mining of the figure suggests these Homo sapiens genes: IGKV2-40, ADCY10, MAGEC3, HCAR2, GABPA, NFE2L2, NFKB1, RELA, RELB, REL, NFKB2, STAT3, SOAT1, STAT1, STAT2, STAT4, STAT6, STAT5A, STAT5B, KEAP1, MAPK3, HMOX1, IL10

Caption: Effects of DMF on intracellular signaling pathways. Upon ingestion, most of the DMF (about 90%) is rapidly converted to MMF by hydrolization in the small intestine (). The full pharmacokinetic profile of DMF and MMF remains to be elucidated. DMF, dimethyl fumarate; MMF, monomethil fumarate; FAEs, fumaric acid esters; GP, glutathione peroxidase; GST, glutathione-S transferase; NF-kappaB, nuclear factor-kappa B; Nrf2, nuclear factor (erythroid-derived 2)-like 2; ROS, reactive oxygen species; and TCA, tricarboxylic acid cycle.
Paper: The Role of Glutathione-S Transferase in Psoriasis and Associated Comorbidities and the Effect of Dimethyl Fumarate in This Pathway. Elena Campione, et al. Front Med (Lausanne). 2022;9:760852. PMC8863102, F1
Pathway figure: Glutathione-S Transferase in Psoriasis and Associated Comorbidities and the Effect of Dimethyl Fumarate in This Pathway
